Olfr644 (MGI:MGI:3030478)
Organism: Mus musculus
Type: Gene Ontology causal activity model

Annotated activities:
- Or51a43 acts causally upstream of or within G protein-coupled receptor signaling pathway [sequence alignment: PMID 14611657]
- Or51a43 acts causally upstream of or within sensory perception of smell [sequence alignment: PMID 14611657]
- Or51a43 has olfactory receptor activity [sequence alignment: PMID 14611657]
Other statements:
- Or51a43 (located in membrane) [sequence alignment: PMID 14611657]